Errfi1 (MGI:MGI:1921405)
Organism: Mus musculus
Type: Gene Ontology causal activity model

Annotated activities:
- Errfi1 acts causally upstream of or within stress-activated protein kinase signaling cascade [sequence orthology: GO_REF:0000008]
Other statements:
- Errfi1 (located in cytosol) [sequence orthology: GO_REF:0000008]